EC 3.5.3.1: arginase (BRENDA) (part 6 of 8)
Reaction: L-arginine + H2O = L-ornithine + Urea

Protein in Plasmodium falciparum 3D7: ARG (Q8I384) [Dowling 2010, Wells 2009]
Substrates and products in Plasmodium falciparum 3D7: L-arginine + H2O -> L-ornithine + urea [Dowling 2010, Wells 2009]
Metals and ions in Plasmodium falciparum 3D7: Magnesium (stabilizes the protein. In the absence of Mg2+, a complete loss of secondary structure is observed for certain elements) [Wells 2009]; Manganese (the more deeply buried Mn2+ ion A is coordinated by residues His193, Asp216, Asp220 and Asp323. The second metal, Mn2+B is co-ordinated by His218, Asp216, Asp323, Asp325) [Wells 2009]
Inhibitors (-) in Plasmodium falciparum 3D7: 2(S)-amino-6-boronohexanoic acid [Dowling 2010]
Ki in Plasmodium falciparum 3D7: 0.01 mM for 2(S)-amino-6-boronohexanoic acid (mutant dN-PFA, pH 8.5, 37°C) [Dowling 2010]; 0.011 mM for 2(S)-amino-6-boronohexanoic acid (mutant dN-PFA, pH 7.4, 37°C) [Dowling 2010]; 0.012 mM for 2(S)-amino-6-boronohexanoic acid (mutant dN-PFA, pH 8.0, 37°C) [Dowling 2010]; 0.053 mM for 2(S)-amino-6-boronohexanoic acid (mutant dN-PFA-H381A, pH 8.0, 37°C) [Dowling 2010]
KM in Plasmodium falciparum 3D7: 3.3 mM for L-arginine (mutant dN-PFA, pH 8.5, 37°C) [Dowling 2010]; 4 mM for L-arginine (mutant dN-PFA, pH 8.0, 37°C) [Dowling 2010]; 4 mM for L-arginine (mutant dN-PFA-L2S, pH 8.0, 37°C) [Dowling 2010]; 10 mM for L-arginine (mutant dN-PFA-H381A, pH 8.0, 37°C) [Dowling 2010]; 12 mM for L-arginine (mutant dN-PFA-C6H, pH 8.0, 37°C) [Dowling 2010]; 20 mM for L-arginine (mutant dN-PFA-L8, pH 8.0, 37°C) [Dowling 2010]; 25 mM for L-arginine (mutant dN-PFA, pH 7.4, 37°C) [Dowling 2010]; 13 mM for L-arginine (wild-type, pH 8.0, temperature not specified in the publication) [Wells 2009]; 45 mM for L-arginine (mutant R404A, pH 8.0, temperature not specified in the publication) [Wells 2009]; 146 mM for L-arginine (mutant E295R, pH 8.0, temperature not specified in the publication) [Wells 2009]
kcat in Plasmodium falciparum 3D7: 2-8 s-1 for L-arginine (mutant dN-PFA-H381A, pH 8.0, 37°C) [Dowling 2010]; 76 s-1 for L-arginine (mutant dN-PFA-C6H, pH 8.0, 37°C) [Dowling 2010]; 77 s-1 for L-arginine (mutant dN-PFA, pH 7.4, 37°C) [Dowling 2010]; 320 s-1 for L-arginine (mutant dN-PFA, pH 8.0, 37°C) [Dowling 2010]; 440 s-1 for L-arginine (mutant dN-PFA, pH 8.5, 37°C) [Dowling 2010]; 1 s-1 for L-arginine (mutant E295A, pH 8.0, temperature not specified in the publication) [Wells 2009]; 1.3 s-1 for L-arginine (mutant E295A/R404A, pH 8.0, temperature not specified in the publication) [Wells 2009]; 6.7 s-1 for L-arginine (mutant E295R, pH 8.0, temperature not specified in the publication) [Wells 2009]; 11.4 s-1 for L-arginine (mutant R404A, pH 8.0, temperature not specified in the publication) [Wells 2009]; 24.8 s-1 for L-arginine (wild-type, pH 8.0, temperature not specified in the publication) [Wells 2009]
kcat/KM in Plasmodium falciparum 3D7: 2.7 mM-1 s-1 for L-arginine (mutant dN-PFA-H381A, pH 8.0, 37°C) [Dowling 2010]; 2.9 mM-1 s-1 for L-arginine (mutant dN-PFA-C6H, pH 8.0, 37°C) [Dowling 2010]; 3 mM-1 s-1 for L-arginine (mutant dN-PFA, pH 7.4, 37°C) [Dowling 2010]; 80 mM-1 s-1 for L-arginine (mutant dN-PFA, pH 8.0, 37°C) [Dowling 2010]; 133 mM-1 s-1 for L-arginine (mutant dN-PFA, pH 8.5, 37°C) [Dowling 2010]; 0.03 mM-1 s-1 for L-arginine (mutant E295R, pH 8.0, temperature not specified in the publication) [Wells 2009]; 0.25 mM-1 s-1 for L-arginine (mutant R404A, pH 8.0, temperature not specified in the publication) [Wells 2009]; 1.9 mM-1 s-1 for L-arginine (wild-type, pH 8.0, temperature not specified in the publication) [Wells 2009]
Variants in Plasmodium falciparum 3D7: construction of a N-terminal truncation beginning with K22 and bearing an N-terminal His-tag, i.e. dN-PFA, a similar N-terminal truncation with residues N84-D157 of loop L2 deleted, i.e. dN-PFA-L2S, mutant dN-PFA-H381A, and the dN-PFA-L8 chimera in which loop L8 is replaced with the shorter human arginase I sequence, and analysis of kinetic parameters [Dowling 2010]; E295A (96% decrease in activity. Residue is not involved in inter-monomer salt bridge) [Wells 2009]; E295A/R404A (95% decrease in activity) [Wells 2009]; E295R (73% decrease in activity) [Wells 2009]; R404A (54% decrease in activity, lack of trimer association. Residue is not involved in inter-monomer salt bridge) [Wells 2009]
Crystal structure in Plasmodium falciparum 3D7: in complex with the boronic acid inhibitor 2(S)-amino-6-boronohexanoic acid, to 2.15 A resolution. There are two polypeptide insertions unique to malarial arginase, a 74-residue low complexity region contained in loop L2 and an 11-residue segment contained in loop L8. Structural studies indicate that the low-complexity region is largely disordered and is oriented away from the trimer interface, its deletion does not significantly compromise enzyme activity. The loop L8 insertion is located at the trimer interface and makes several intra- and intermolecular interactions important for enzyme function [Dowling 2010]; homology modelling and molecular dynamics study on the mechanism of metal dependency. When the active site metals are removed, loss of structural integrity is observed reflected by a larger equilibration root mean square deviation for the protein when the active site metal is removed and some loss of secondary structure. An inter-monomer salt-bridge between Glu295 and Arg404 is associated with the metal dependency [Wells 2009]

Protein in Penicillium chrysogenum: studied in [El-Sayed 2014]
Natural substrates and products in Penicillium chrysogenum: L-arginine + H2O -> L-ornithine + urea [El-Sayed 2014]
Substrates and products in Penicillium chrysogenum: L-phenylalanine + H2O -> 2-oxo-3-phenylpropanoate + NH3 [El-Sayed 2014]
Metals and ions in Penicillium chrysogenum: Mn2+ (required) [El-Sayed 2014]
Inhibitors (-) in Penicillium chrysogenum: hydroxylamine [El-Sayed 2014]; iodoacetamide [El-Sayed 2014]; propargylglycine [El-Sayed 2014]
Ki in Penicillium chrysogenum: 0.0305 mM for propargylglycine (chitosan-immobilized enzyme, at pH 7.0 and 40°C) [El-Sayed 2014]; 0.0362 mM for iodoacetamide (chitosan-immobilized enzyme, at pH 7.0 and 40°C) [El-Sayed 2014]; 0.0442 mM for hydroxylamine (chitosan-immobilized enzyme, at pH 7.0 and 40°C) [El-Sayed 2014]; 0.0618 mM for iodoacetamide (free enzyme, at pH 7.0 and 40°C) [El-Sayed 2014]; 0.0626 mM for propargylglycine (PEG-immobilized enzyme, at pH 7.0 and 40°C) [El-Sayed 2014]; 0.0656 mM for hydroxylamine (PEG-immobilized enzyme, at pH 7.0 and 40°C) [El-Sayed 2014]; 0.0658 mM for iodoacetamide (PEG-immobilized enzyme, at pH 7.0 and 40°C) [El-Sayed 2014]; 0.0808 mM for hydroxylamine (free enzyme, at pH 7.0 and 40°C) [El-Sayed 2014]; 0.0857 mM for propargylglycine (free enzyme, at pH 7.0 and 40°C) [El-Sayed 2014]
IC50 in Penicillium chrysogenum: 0.0618 mM for iodoacetamide (free enzyme, at pH 7.0 and 40°C) [El-Sayed 2014]; 0.0626 mM for propargylglycine (PEG-immobilized enzyme, at pH 7.0 and 40°C) [El-Sayed 2014]; 0.0656 mM for hydroxylamine (PEG-immobilized enzyme, at pH 7.0 and 40°C) [El-Sayed 2014]; 0.0658 mM for iodoacetamide (PEG-immobilized enzyme, at pH 7.0 and 40°C) [El-Sayed 2014]; 0.0808 mM for hydroxylamine (free enzyme, at pH 7.0 and 40°C) [El-Sayed 2014]; 0.0857 mM for propargylglycine (free enzyme, at pH 7.0 and 40°C) [El-Sayed 2014]
KM in Penicillium chrysogenum: 4.8 mM for L-arginine (free and chitosan-immobilized enzyme, at pH 7.0 and 40°C) [El-Sayed 2014]; 15.2 mM for L-arginine (PEG-immobilized enzyme, at pH 7.0 and 40°C) [El-Sayed 2014]; 22.1 mM for L-phenylalanine (free enzyme, at pH 7.0 and 40°C) [El-Sayed 2014]; 32.8 mM for L-phenylalanine (PEG-immobilized enzyme, at pH 7.0 and 40°C) [El-Sayed 2014]; 57.5 mM for L-phenylalanine (chitosan-immobilized enzyme, at pH 7.0 and 40°C) [El-Sayed 2014]
kcat in Penicillium chrysogenum: 0.18 s-1 for L-arginine (PEG-immobilized enzyme, at pH 7.0 and 40°C) [El-Sayed 2014]; 0.25 s-1 for L-arginine (chitosan-immobilized enzyme, at pH 7.0 and 40°C) [El-Sayed 2014]; 0.25 s-1 for L-phenylalanine (free enzyme, at pH 7.0 and 40°C) [El-Sayed 2014]; 0.27 s-1 for L-arginine (free enzyme, at pH 7.0 and 40°C) [El-Sayed 2014]; 0.46 s-1 for L-phenylalanine (chitosan-immobilized enzyme, at pH 7.0 and 40°C) [El-Sayed 2014]; 0.94 s-1 for L-phenylalanine (PEG-immobilized enzyme, at pH 7.0 and 40°C) [El-Sayed 2014]
Specific activity in Penicillium chrysogenum: 2.44 µmol/min/mg (crude enzyme, at pH 7.0 and 40°C) [El-Sayed 2014]; 24.45 µmol/min/mg (after 10.02fold purification, at pH 7.0 and 40°C) [El-Sayed 2014]
Subunits in Penicillium chrysogenum: x * 37000, SDS-PAGE [El-Sayed 2014]
Molecular weight in Penicillium chrysogenum: 37000 Da (x * 37000, SDS-PAGE) [El-Sayed 2014]
Temperature optimum in Penicillium chrysogenum: 50 °C [El-Sayed 2014]
pH stability in Penicillium chrysogenum: 6.8-7.9 [El-Sayed 2014]
Purification in Penicillium chrysogenum: ammonium sulfate precipitation, DEAE-Sepharose column chromatography and gel filtration [El-Sayed 2014]
Names used in Penicillium chrysogenum: ARG [El-Sayed 2014]; L-arginine amidinohydrolase [El-Sayed 2014]

Protein in Schistosoma mansoni: Q6TA39 [Fitzpatrick 2009]; Q6WVP6 [Hai 2014]
Natural substrates and products in Schistosoma mansoni: infection of mice with Schistosoma mansoni cercariae elevates arginase activity [Fitzpatrick 2009]; L-arginine + H2O -> L-ornithine + urea [Hai 2014]
Substrates and products in Schistosoma mansoni: L-arginine + H2O -> L-ornithine + urea [Fitzpatrick 2009]
Metals and ions in Schistosoma mansoni: Mn2+ [Fitzpatrick 2009]; Mn2+ (contains Mn2+) [Hai 2014]
Inhibitors (-) in Schistosoma mansoni: L-cysteine (strongly blocked SmARG-activity) [Fitzpatrick 2009]; L-histidine (strongly blocked SmARG-activity) [Fitzpatrick 2009]; L-ornithine (moderately inhibitory) [Fitzpatrick 2009]; L-lysine and diaminopimelic acid failed to block SmARG activity [Fitzpatrick 2009]; NOHA [Fitzpatrick 2009]; Nomega-hydroxy-nor-L-arginine (norNOHA) [Fitzpatrick 2009]; (R)-2-amino-6-borono-2-[2-(piperidin-1-yl)ethyl]hexanoic acid [Hai 2014]; (R)-2-amino-6-borono-2[1-(3,4-dichlorobenzyl)piperidin-4-yl]hexanoic acid [Hai 2014]; 2(S)-amino-6-boronohexanoic acid [Hai 2014]; N-hydroxyl-L-arginine [Hai 2014]; nor-N-hydroxy-L-arginine [Hai 2014]; S-(boronoethyl)-L-cysteine [Hai 2014]
Ki in Schistosoma mansoni: 1.9 mM for L-ornithine (pH 10, 37°C) [Fitzpatrick 2009]
KM in Schistosoma mansoni: 17 mM for L-arginine (pH 10, 37°C) [Fitzpatrick 2009]
kcat in Schistosoma mansoni: 537 s-1 for L-arginine (pH 10, 37°C) [Fitzpatrick 2009]
Specific activity in Schistosoma mansoni: 669 µmol/min/mg [Fitzpatrick 2009]
Source tissue in Schistosoma mansoni: adult (highest expression in 7 week old adult) [Hai 2014]; cercaria [Hai 2014]; egg (low expression) [Hai 2014]; miracidium (very low expression) [Hai 2014]; schistosomulum (highest expression in 3 h old schistosomulum) [Hai 2014]; sporocyst (very low expression) [Hai 2014]
Subunits in Schistosoma mansoni: hexamer (6 * 40000, SDS-PAGE) [Fitzpatrick 2009]
Molecular weight in Schistosoma mansoni: 40000 Da (6 * 40000, SDS-PAGE) [Fitzpatrick 2009]; 240000 Da (gel filtration) [Fitzpatrick 2009]
pH optimum in Schistosoma mansoni: 10 (assay at) [Fitzpatrick 2009]
Temperature optimum in Schistosoma mansoni: 37 °C (assay at) [Fitzpatrick 2009]
Cloning in Schistosoma mansoni: expressed in Escherichia coli strain DH5alpha [Fitzpatrick 2009]
Names used in Schistosoma mansoni: arginase [Fitzpatrick 2009]; SmARG [Fitzpatrick 2009]; ARG [Hai 2014]

Protein in Vigna catjang: studied in [Dabir 2005, Dabir 2006]
Natural substrates and products in Vigna catjang: L-arginine + H2O -> L-ornithine + urea [Dabir 2006]
Substrates and products in Vigna catjang: agmatine + H2O -> 1,4-diaminobutane + urea (16% of the activity with L-arginine) [Dabir 2005]; canavanine + H2O -> urea + NH2OCH2CH2CH(NH2)COOH (12.7% of the activity with L-arginine) [Dabir 2005]; L-arginine + H2O -> L-ornithine + urea [Dabir 2005]; no substrate: D-arginine, L-homoarginine, L-argininic acid, gamma-guanidinobutyric acid, beta-guanidinopropionic acid, streptomycin [Dabir 2005]
Metals and ions in Vigna catjang: Ca2+ (35% of the activity with Mn2+) [Dabir 2005]; Co2+ (66% of the activity with Mn2+) [Dabir 2005]; Fe2+ (52% of the activity with Mn2+) [Dabir 2005]; Mg2+ (61% of the activity with Mn2+) [Dabir 2005]; Mn2+ (maximal activity at 0.6 mM) [Dabir 2005]; Ni2+ (55% of the activity with Mn2+) [Dabir 2005]; Zn2+ (38% of the activity with Mn2+) [Dabir 2005]; Mn2+ (full activation after preincubation for 8 min at 35°C with 0.6 mM Mn2+) [Dabir 2006]
Inhibitors (-) in Vigna catjang: L-isoleucine [Dabir 2006]; L-leucine [Dabir 2006]; L-lysine [Dabir 2006]; L-ornithine [Dabir 2006]; L-proline [Dabir 2006]; L-valine [Dabir 2006]
IC50 in Vigna catjang: 10 mM for L-proline [Dabir 2006]; 70 mM for L-leucine (IC50 above 70 mM) [Dabir 2006]; 70 mM for L-lysine (IC50 above 70 mM) [Dabir 2006]; 70 mM for L-ornithine (IC50 above 70 mM) [Dabir 2006]; 70 mM for L-valine (IC50 above 70 mM) [Dabir 2006]; 70 mM for L-isoleucine (IC50 above 70 mM) [Dabir 2006]
KM in Vigna catjang: 42 mM for L-arginine (pH 10.0, 37°C) [Dabir 2005]
Specific activity in Vigna catjang: 2045 µmol/min/mg (pH 10.0, 37°C) [Dabir 2005]
Source tissue in Vigna catjang: cotyledon [Dabir 2005, Dabir 2006]
Subunits in Vigna catjang: tetramer (4 * 52000, SDS-PAGE) [Dabir 2005]
Molecular weight in Vigna catjang: 52000 Da (4 * 52000, SDS-PAGE) [Dabir 2005]; 210000 Da (gel filtration) [Dabir 2005]
pH range in Vigna catjang: 10 [Dabir 2005]
Temperature optimum in Vigna catjang: 35 °C [Dabir 2005]; 35 °C (shows highest activity after 8 min preincubation at 35°C) [Dabir 2006]
Purification in Vigna catjang: ammonium sulfate precipitation, AH-Sepharose 4B column chromatography, and gel filtration [Dabir 2006]
Names used in Vigna catjang: L-arginine amidino hydrolase [Dabir 2006]

Protein in Leishmania amazonensis: studied in [da Silva 2008]; O96394 [da Silva 2015, Aoki 2017]
Natural substrates and products in Leishmania amazonensis: L-arginine + H2O -> L-ornithine + urea [da Silva 2008, da Silva 2015, Aoki 2017]
Metals and ions in Leishmania amazonensis: Mn2+ (a manganese wash at room temperature is the best condition to purify active enzyme, activity in the presence of 10 mM Mn2+ is at least 15fold higher than in the absence of Mn2+) [da Silva 2008]
Inhibitors (-) in Leishmania amazonensis: 2-(5-methyl-2-(trifluoromethyl)-[1,2,4]triazolo[1,5-a]pyrimidin-7-yl)hydrazinecarbothioamide (non-competitive inhibitor, 79% inhibition at 1 mM) [da Silva 2015]; 5-methyl-2-(trifluoromethyl)-N-[3-(trifluoromethyl)-1H-1,2,4-triazol-5-yl][1,2,4]triazolo[1,5-a]pyrimidin-7-amine (57% inhibition at 1 mM) [da Silva 2015]; 5-methyl-7-(1H-1,2,4-triazol-1-yl)-2-(trifluoromethyl)[1,2,4]triazolo[1,5-a]pyrimidine (47% inhibition at 1 mM) [da Silva 2015]; 5-methyl-7-(1H-pyrrol-1-yl)-2-(trifluoromethyl)[1,2,4]triazolo[1,5-a]pyrimidine (38% inhibition at 1 mM) [da Silva 2015]; 5-methyl-7-(4-trifluoromethylphenylamine)-2-(trifluoromethyl)[1,2,4]triazolo[1,5-a]pyrimidine (52% inhibition at 1 mM) [da Silva 2015]; 5-methyl-7-(pyrrolidin-1-yl)-2-(trifluoromethyl)[1,2,4]triazolo[1,5-a]pyrimidine (10% inhibition at 1 mM) [da Silva 2015]; 5-methyl-N-(naphthalen-2-yl)-2-(trifluoromethyl)[1,2,4]triazolo[1,5-a]pyrimidin-7-amine (29% inhibition at 1 mM) [da Silva 2015]; 5-methyl-N-phenyl-2-(trifluoromethyl)[1,2,4]triazolo[1,5-a]pyrimidin-7-amine (1% inhibition at 1 mM) [da Silva 2015]; 7-(4-chlorophenylamine)-5-methyl-2-(trifluoromethyl)[1,2,4]triazolo[1,5-a]pyrimidine (42% inhibition at 1 mM) [da Silva 2015]; N-(2,6-difluorophenyl)-5-methyl-2-(trifluoromethyl)[1,2,4]triazolo[1,5-a]pyrimidin-7-amine (8% inhibition at 1 mM) [da Silva 2015]; N-(3,4-dichlorophenyl)-5-methyl-2-(trifluoromethyl)[1,2,4]triazolo[1,5-a]pyrimidin-7-amine (3% inhibition at 1 mM) [da Silva 2015]; N-(3,5-dichlorophenyl)-2,5-bis(trifluoromethyl)[1,2,4]triazolo[1,5-a]pyrimidin-7-amine (47% inhibition at 1 mM) [da Silva 2015]; N-(3,5-dichlorophenyl)-2,5-dimethyl[1,2,4]triazolo[1,5-a]pyrimidin-7-amine (23% inhibition at 1 mM) [da Silva 2015]; N-(3,5-dichlorophenyl)-5-methyl-2-(trifluoromethyl)[1,2,4]triazolo[1,5-a]pyrimidin-7-amine (71% inhibition at 1 mM) [da Silva 2015]; N-(3,5-dimethoxyphenyl)-5-methyl-2-(trifluoromethyl)[1,2,4]triazolo[1,5-a]pyrimidin-7-amine (39% inhibition at 1 mM) [da Silva 2015]; N-(3-chlorophenyl)-5-methyl-2-(trifluoromethyl)[1,2,4]triazolo[1,5-a]pyrimidin-7-amine (51% inhibition at 1 mM) [da Silva 2015]; N-(4-methoxyphenyl)-5-methyl-2-(trifluoromethyl)[1,2,4]triazolo[1,5-a]pyrimidin-7-amine (5% inhibition at 1 mM) [da Silva 2015]
Ki in Leishmania amazonensis: 0.017 mM for 2-(5-methyl-2-(trifluoromethyl)-[1,2,4]triazolo[1,5-a]pyrimidin-7-yl)hydrazinecarbothioamide (at pH 9.5 and 37°C) [da Silva 2015]
IC50 in Leishmania amazonensis: 0.0165 mM for 2-(5-methyl-2-(trifluoromethyl)-[1,2,4]triazolo[1,5-a]pyrimidin-7-yl)hydrazinecarbothioamide (at pH 9.5 and 37°C) [da Silva 2015]
KM in Leishmania amazonensis: 21.5 mM for L-arginine (native enzyme) [da Silva 2008]; 23.9 mM for L-arginine (native enzyme) [da Silva 2008]
Specific activity in Leishmania amazonensis: 33 µmol/min/mg (homogenate supernatant, in the presence of 10 mM Mn2+) [da Silva 2008]; 1140 µmol/min/mg (35fold purified recombinant enzyme, in the presence of 10 mM Mn2+) [da Silva 2008]
Function in Leishmania amazonensis: metabolism (the enzyme produces urea and ornithine as part of polyamine biosynthetic pathway, essential for the parasite replication and establishment of the infection) [Aoki 2017]
Localisation in Leishmania amazonensis: glycosome [da Silva 2008, da Silva 2015]
Source tissue in Leishmania amazonensis: promastigote [da Silva 2008]
Subunits in Leishmania amazonensis: trimer (the trimeric state is the active form of the protein, X-ray scattering) [da Silva 2008]
Cloning in Leishmania amazonensis: expressed in Escherichia coli BL21 cells [da Silva 2008]
Purification in Leishmania amazonensis: HiTrap Ni2+-chelating Sepharose column chromatography [da Silva 2008]
Names used in Leishmania amazonensis: L-arginine amidinohydrolase [da Silva 2008]; ARG [da Silva 2015]

Protein in Heteropneustes fossilis: A0A0D5ZYA4, arg2 (U6BQJ3) [Srivastava 2013]; arg2 (U6BQJ3) [Mishra 2016]
Natural substrates and products in Heteropneustes fossilis: L-arginine + H2O -> L-ornithine + urea [Srivastava 2013, Mishra 2016]
Metals and ions in Heteropneustes fossilis: Co2+ (effective activator, 144% activity at 1 mM) [Srivastava 2013]; Mn2+ (effective activator, 207% activity at 1 mM) [Srivastava 2013]; Ca2+, Na+, K+, Mg2+, and Ni2+ do not show any significant effect on enzyme activity [Srivastava 2013]
Inhibitors (-) in Heteropneustes fossilis: Ag+ (20.41% residual activity at 1 mM; 20.41% residual activity at 1 mM) [Srivastava 2013]; Cd2+ (58.78% residual activity at 1 mM; 58.78% residual activity at 1 mM) [Srivastava 2013]; Cu2+ (30.2% residual activity at 1 mM; 30.2% residual activity at 1 mM) [Srivastava 2013]; Fe2+ (77.14% residual activity at 1 mM; 77.14% residual activity at 1 mM) [Srivastava 2013]; Fe3+ (77.14% residual activity at 1 mM; 77.14% residual activity at 1 mM) [Srivastava 2013]; L-ornithine (mixed type inhibition; mixed type inhibition) [Srivastava 2013]; Nomega-hydroxy-L-arginine (mixed type inhibition; mixed type inhibition) [Srivastava 2013]; Zn2+ (33.47% residual activity at 1 mM; 33.47% residual activity at 1 mM) [Srivastava 2013]
Ki in Heteropneustes fossilis: 0.02 mM for Nomega-hydroxy-L-arginine (at pH 7.0 and 30°C) [Srivastava 2013]; 2.16 mM for L-ornithine (at pH 7.0 and 30°C) [Srivastava 2013]
KM in Heteropneustes fossilis: 5.25 mM for L-arginine (at pH 7.0 and 30°C) [Srivastava 2013]
Specific activity in Heteropneustes fossilis: 0.184 µmol/min/mg (mitochondrial extract, at pH 7.0 and 30°C) [Srivastava 2013]; 0.694 µmol/min/mg (after 150.41fold purification, at pH 7.0 and 30°C) [Srivastava 2013]
Localisation in Heteropneustes fossilis: cytosol [Srivastava 2013]; mitochondrion [Srivastava 2013]; mitochondrion (membrane-bound) [Mishra 2016]
Source tissue in Heteropneustes fossilis: liver [Srivastava 2013, Mishra 2016]
Subunits in Heteropneustes fossilis: homodimer (2 * 48000, SDS-PAGE) [Srivastava 2013]
Molecular weight in Heteropneustes fossilis: 48000 Da (2 * 48000, SDS-PAGE) [Srivastava 2013]; 96000 Da (gel filtration) [Srivastava 2013]
pH optimum in Heteropneustes fossilis: 10.5 [Srivastava 2013]
Temperature optimum in Heteropneustes fossilis: 55 °C [Srivastava 2013]
pI in Heteropneustes fossilis: 7.5 (isoelectric focusing) [Srivastava 2013]
Thermal stability in Heteropneustes fossilis: 55 °C (purified hepatic mitochondrial arginase II is stable at 55°C) [Srivastava 2013]
Purification in Heteropneustes fossilis: ammonium sulfate precipitation, DEAE column chromatography, arginine-Sepharose column chromatography, and Sephadex G-100 gel filtration [Srivastava 2013]
Names used in Heteropneustes fossilis: Arg I [Srivastava 2013]; Arg II [Srivastava 2013]; arginase I [Srivastava 2013]; arginase II [Srivastava 2013]

Protein in Geobacillus thermodenitrificans: A4IJM8 [Huang 2016]
Natural substrates and products in Geobacillus thermodenitrificans: L-arginine + H2O -> L-ornithine + urea [Huang 2016]
Substrates and products in Geobacillus thermodenitrificans: L-arginine + H2O -> L-ornithine + urea (the biosynthesis yield of L-ornithine by the purified enzyme is 36.9 g/l, and the molar yield is 97.2%) [Huang 2016]
Metals and ions in Geobacillus thermodenitrificans: Co2+ (enhances the activity) [Huang 2016]; Mn2+ (optimum metal cofactor. The optimal concentration of Mn2+ is approximately 2 mM. When the concentration is higher than 2 mM, there is a slight drop in relative activity. The active site of L-arginase contains two Mn2+ ions (Mn2+A and Mn2+B), which are coordinated by Asp and His residues. When Mn2+ concentration increases from 0 to 10 mM, the ellipticity of L-arginase at 208 nm and 222 nm increases accordingly. The percentage of helix increases to 66% in the presence of 10 mM Mn2+. This suggests that the addition of Mn2+ can affect the structure of L-arginase by increasing the helix content of the enzyme) [Huang 2016]; Ni2+ (enhances the activity) [Huang 2016]
Inhibitors (-) in Geobacillus thermodenitrificans: 2-mercaptoethanol (1 mM, 12% loss of activity) [Huang 2016]; 5,5'-dithiobis (2-nitrobenzoic acid) (1 mM, 23% loss of activity) [Huang 2016]; Ba2+ (2 mM, slight inhibition) [Huang 2016]; Ca2+ (2 mM, slight inhibition) [Huang 2016]; Cu2+ (2 mM, slight inhibition) [Huang 2016]; diethylpyrocarbonate (1 mM, 83% loss of activity) [Huang 2016]; Mg2+ (2 mM, slight inhibition) [Huang 2016]; N-bromosuccinimide (1 mM, 93% loss of activity) [Huang 2016]; Zn2+ (2 mM, slight inhibition) [Huang 2016]
KM in Geobacillus thermodenitrificans: 171.9 mM for L-arginine (pH 9.0, 80°C) [Huang 2016]
kcat in Geobacillus thermodenitrificans: 657 s-1 for L-arginine (pH 9.0, 80°C) [Huang 2016]
kcat/KM in Geobacillus thermodenitrificans: 3.8 mM-1 s-1 for L-arginine (pH 9.0, 80°C) [Huang 2016]
Specific activity in Geobacillus thermodenitrificans: 138.3 µmol/min/mg (pH 9.0, 80°C) [Huang 2016]
Subunits in Geobacillus thermodenitrificans: hexamer (6 * 33000, SDS-PAGE) [Huang 2016]; hexamer (6 * 32300, calculated from sequence) [Huang 2016]
Molecular weight in Geobacillus thermodenitrificans: 192000 Da (gel filtration) [Huang 2016]
pH optimum in Geobacillus thermodenitrificans: 9 [Huang 2016]
pH range in Geobacillus thermodenitrificans: 7-10 (pH 7.0: about 40% of maximal activity, pH 10.0: about 75% of maximal activity) [Huang 2016]
Temperature optimum in Geobacillus thermodenitrificans: 80 °C [Huang 2016]
Temperature range in Geobacillus thermodenitrificans: 40-90 °C (40°C: about 50% of maximal activity, 90°C: about 30% of maximal activity) [Huang 2016]
pI in Geobacillus thermodenitrificans: 5.49 (calculated) [Huang 2016]
Thermal stability in Geobacillus thermodenitrificans: 40 °C (20 min, enzyme activity retains 89.7% of its initial activity) [Huang 2016]; 50 °C (20 min, enzyme activity retains 87.1% of its initial activity) [Huang 2016]; 60 °C (20 min, enzyme activity retains 53.8% of its initial activity) [Huang 2016]; 70 °C (20 min, enzyme activity retains 52.1% of its initial activity) [Huang 2016]; 80 °C (20 min, enzyme activity retains 51.6% of its initial activity) [Huang 2016]; 90 °C (20 min, enzyme activity retains 30% of its initial activity) [Huang 2016]
Cloning in Geobacillus thermodenitrificans: overexpressed in Escherichia coli [Huang 2016]
Application in Geobacillus thermodenitrificans: synthesis (the enzyme can be used to produce L-ornithine from L-arginine) [Huang 2016]

Protein in Camelus dromedarius: studied in [Maharem 2018]
Natural substrates and products in Camelus dromedarius: L-arginine + H2O -> L-ornithine + urea (the enzyme involved in urea cycle) [Maharem 2018]
Substrates and products in Camelus dromedarius: L-arginine + H2O -> L-ornithine + urea [Maharem 2018]
Metals and ions in Camelus dromedarius: Co2+ (the enzyme retains 38.7% of its original activity after dialysis. In the presence of Mn2+ as a cofactor, the enzyme regains 95% of its initial activity) [Maharem 2018]; Fe3+ (the enzyme retains 38.7% of its original activity after dialysis. In the presence of Mn2+ as a cofactor, the enzyme regains 95% of its initial activity) [Maharem 2018]; Mn2+ (the enzyme retains 38.7% of its original activity after dialysis. In the presence of Mn2+ as a cofactor, the enzyme regains 96% of its initial activity) [Maharem 2018]
Inhibitors (-) in Camelus dromedarius: DL-isoleucine (competitive inhibitor) [Maharem 2018]; L-leucine (competitive inhibitor) [Maharem 2018]; L-lysine (competitive inhibitor) [Maharem 2018]; L-ornithine (competitive inhibitor) [Maharem 2018]; L-valine (competitive inhibitor) [Maharem 2018]; Sr2+ (potent inhibitor) [Maharem 2018]; Zn2+ (potent inhibitor) [Maharem 2018]
Ki in Camelus dromedarius: 5 mM for L-valine (pH 7.5, 37°C) [Maharem 2018]; 8 mM for L-lysine (pH 7.5, 37°C) [Maharem 2018]; 10 mM for L-leucine (pH 7.5, 37°C) [Maharem 2018]; 17.5 mM for DL-isoleucine (pH 7.5, 37°C) [Maharem 2018]; 30 mM for L-ornithine (pH 7.5, 37°C) [Maharem 2018]
IC50 in Camelus dromedarius: 9 mM for L-leucine (pH 7.5, 37°C) [Maharem 2018]; 9.5 mM for DL-isoleucine (pH 7.5, 37°C) [Maharem 2018]; 13 mM for L-valine (pH 7.5, 37°C) [Maharem 2018]; 22 mM for L-lysine (pH 7.5, 37°C) [Maharem 2018]; 24 mM for L-ornithine (pH 7.5, 37°C) [Maharem 2018]
KM in Camelus dromedarius: 7.1 mM for L-arginine (pH 7.5, 37°C) [Maharem 2018]
Function in Camelus dromedarius: metabolism (the enzyme involved in urea cycle) [Maharem 2018]
Source tissue in Camelus dromedarius: liver [Maharem 2018]
Subunits in Camelus dromedarius: x * 35000, SDS-PAGE [Maharem 2018]
Molecular weight in Camelus dromedarius: 180000 Da [Maharem 2018]
pH optimum in Camelus dromedarius: 9 (activity as a function of pH increases as the pH increases up to pH 9 and pH 10.7 of 50 mM Tris-HCl buffer and 50 mM carbonate bicarbonate buffer) [Maharem 2018]; 10.7 (activity as a function of pH increases as the pH increases up to pH 9 and pH 10.7 of 50 mM Tris-HCl buffer and 50 mM carbonate bicarbonate buffer) [Maharem 2018]
Temperature optimum in Camelus dromedarius: 70 °C [Maharem 2018]
Temperature range in Camelus dromedarius: 45-80 °C (45°C: about 45% of maximal activity, 80°C: about 75% of maximal activity) [Maharem 2018]
pI in Camelus dromedarius: 7.7 (isoelectric focusing) [Maharem 2018]

Protein in Leishmania mexicana: studied in [Roberts 2004]; ARG (Q6TUJ5) [D'Antonio 2013, Hai 2016]
Natural substrates and products in Leishmania mexicana: L-arginine + H2O -> L-ornithine + urea [D'Antonio 2013]
Substrates and products in Leishmania mexicana: L-arginine + H2O -> L-ornithine + urea [Hai 2016]
Metals and ions in Leishmania mexicana: Mn2+ (contains Mn2+) [D'Antonio 2013]; Mn2+ (binuclear manganese metalloenzyme) [Hai 2016]
Inhibitors (-) in Leishmania mexicana: 2(S)-amino-6-boronohexanoic acid [D'Antonio 2013]; nor-Nomega-hydroxy-L-arginine [D'Antonio 2013]; S-(2-boronoethyl)-L-cysteine [D'Antonio 2013]; (DL)-2-amino-6-borono-2-[1-(3,4-dichlorobenzyl)piperidin-4-yl]-hexanoic acid [Hai 2016]; (R)-2-amino-6-borono-2-[1-(3,4-dichlorobenzyl)piperidin-4-yl]-hexanoic acid [Hai 2016]; (R)-2-amino-6-borono-2-[2-(piperidin-1-yl)ethyl]hexanoic acid [Hai 2016]; (S)-2-amino-6-borono-2-[2-(piperidin-1-yl)ethyl]hexanoic acid [Hai 2016]; 2-(S)-amino-6-boronohexanoic acid [Hai 2016]
Ki in Leishmania mexicana: 0.0009 mM for 2-(S)-amino-6-boronohexanoic acid (pH 8.0, 21°C) [Hai 2016]; 0.0011 mM for (DL)-2-amino-6-borono-2-[1-(3,4-dichlorobenzyl)piperidin-4-yl]-hexanoic acid (pH 8.0, 21°C) [Hai 2016]; 0.0014 mM for (S)-2-amino-6-borono-2-[2-(piperidin-1-yl)ethyl]hexanoic acid (pH 8.0, 21°C) [Hai 2016]
IC50 in Leishmania mexicana: 0.0013 mM for 2-(S)-amino-6-boronohexanoic acid (pH 8.0, 21°C) [Hai 2016]; 0.0017 mM for (DL)-2-amino-6-borono-2-[1-(3,4-dichlorobenzyl)piperidin-4-yl]-hexanoic acid (pH 8.0, 21°C) [Hai 2016]; 0.0021 mM for (S)-2-amino-6-borono-2-[2-(piperidin-1-yl)ethyl]hexanoic acid (pH 8.0, 21°C) [Hai 2016]
Function in Leishmania mexicana: physiological function (the enzyme catalyzes the first committed step in the biosynthesis of polyamines that enable cell growth and survival) [D'Antonio 2013]; metabolism (initiates de novo polyamine biosynthesis by catalyzing the hydrolysis of L-arginine to generate L-ornithine and urea. The product L-ornithine subsequently undergoes decarboxylation to yield putrescine, which in turn is utilized for spermidine biosynthesis) [Hai 2016]
Localisation in Leishmania mexicana: glycosome [Roberts 2004, D'Antonio 2013]
Post-translational modification in Leishmania mexicana: proteolytic modification (enzyme sequence contains a glycosomal targeting signal) [Roberts 2004]
Variants in Leishmania mexicana: enzyme deletion mutant, parasites express no enzymic activity, lack an intracellular ornithine pool, and are auxotrophic for ornithine or polyamines. Expression of a mutant enzyme lacking the glycosomal targeting sequence leads to an enzyme mislocalized to the cytosol and there restoring the polyamine auxotrophy of the deletion mutant [Roberts 2004]
Subunits in Leishmania mexicana: trimer [D'Antonio 2013]
Crystal structure in Leishmania mexicana: in complex with L-ornithine and inhibitors, hanging drop vapor diffusion method, using 10% (w/v) polyethylene glycol 10000, 5% (v/v) (+/-)-2-methyl-2,4-pentanediol, and 0.1 M HEPES, pH 7.3 [D'Antonio 2013]; crystallization by sitting-drop vapor diffusion method at 21°C. Crystal structures of the enzyme complexed with alpha,alpha-disubstituted boronic amino-acid inhibitors [Hai 2016]
Cloning in Leishmania mexicana: expressed in Escherichia coli BL21(DE3) cells [D'Antonio 2013]
Purification in Leishmania mexicana: cobalt-nitrilotriacetic acid column chromatography, and Q-HP anion-exchange column chromatography [D'Antonio 2013]
Application in Leishmania mexicana: medicine (Leishmania arginase is a potential drug target for the treatment of leishmaniasis because this binuclear manganese metalloenzyme initiates de novo polyamine biosynthesis by catalyzing the hydrolysis of L-arginine to generate L-ornithine and urea. The product L-ornithine subsequently undergoes decarboxylation to yield putrescine, which in turn is utilized for spermidine biosynthesis. Polyamines such as spermidine are essential for the growth and survival of the parasite, so inhibition of enzymes in the polyamine-biosynthetic pathway comprises an effective strategy for treating parasitic infections) [Hai 2016]
Names used in Leishmania mexicana: ARG [Roberts 2004, D'Antonio 2013]

References:
[Dabir 2005] Dabir, S.; Dabir, P.; Somvanshi, B. Purification, properties and alternate substrate specificities of arginase from two different sources: Vigna catjang cotyledon and buffalo liver (2005), Int. J. Biol. Sci., 1, 114-122.
[Roberts 2004] Roberts, S.C.; Tancer, M.J.; Polinsky, M.R.; Gibson, K.M.; Heby, O.; Ullman, B. Arginase plays a pivotal role in polyamine precursor metabolism in Leishmania. Characterization of gene deletion mutants (2004), J. Biol. Chem., 279, 23668-23678.
[Dabir 2006] Dabir, S.; Dabir, P.; Somvanshi, B. The kinetics of inhibition of Vigna catjang cotyledon and buffalo liver arginase by L-proline and branched-chain amino acids (2006), J. Enzyme Inhib. Med. Chem., 21, 727-731.
[da Silva 2008] da Silva, E.R.; da Silva, M.F.; Fischer, H.; Mortara, R.A.; Mayer, M.G.; Framesqui, K.; Silber, A.M.; Floeter-Winter, L.M. Biochemical and biophysical properties of a highly active recombinant arginase from Leishmania (Leishmania) amazonensis and subcellular localization of native enzyme (2008), Mol. Biochem. Parasitol., 159, 104-111.
[Fitzpatrick 2009] Fitzpatrick, J.M.; Fuentes, J.M.; Chalmers, I.W.; Wynn, T.A.; Modolell, M.; Hoffmann, K.F.; Hesse, M. Schistosoma mansoni arginase shares functional similarities with human orthologs but depends upon disulphide bridges for enzymatic activity (2009), Int. J. Parasitol., 39, 267-279.
[Dowling 2010] Dowling, D.P.; Ilies, M.; Olszewski, K.L.; Portugal, S.; Mota, M.M.; Llinas, M.; Christianson, D.W. Crystal structure of arginase from Plasmodium falciparum and implications for L-arginine depletion in malarial infection (2010), Biochemistry, 49, 5600-5608.
[Wells 2009] Wells, G.A.; Mueller, I.B.; Wrenger, C.; Louw, A.I. The activity of Plasmodium falciparum arginase is mediated by a novel inter-monomer salt-bridge between Glu295-Arg404 (2009), FEBS J., 276, 3517-3530.
[D'Antonio 2013] D'Antonio, E.L.; Ullman, B.; Roberts, S.C.; Dixit, U.G.; Wilson, M.E.; Hai, Y.; Christianson, D.W. Crystal structure of arginase from Leishmania mexicana and implications for the inhibition of polyamine biosynthesis in parasitic infections (2013), Arch. Biochem. Biophys., 535, 163-176.
[El-Sayed 2014] El-Sayed, A.S.; Shindia, A.A.; Diab, A.A.; Rady, A.M. Purification and immobilization of L-arginase from thermotolerant Penicillium chrysogenum KJ185377.1; with unique kinetic properties as thermostable anticancer enzyme (2014), Arch. Pharm. Res., 0, doi.org/10.1007/s12272-014-0498-y.
[Hai 2014] Hai, Y.; Edwards, J.E.; Van Zandt, M.C.; Hoffmann, K.F.; Christianson, D.W. Crystal structure of Schistosoma mansoni arginase, a potential drug target for the treatment of schistosomiasis (2014), Biochemistry, 53, 4671-4684.
[da Silva 2015] da Silva, E.R.; Boechat, N.; Pinheiro, L.C.; Bastos, M.M.; Costa, C.C.; Bartholomeu, J.C.; da Costa, T.H. Novel selective inhibitor of Leishmania (Leishmania) amazonensis arginase (2015), Chem. Biol. Drug Des., 86, 969-978.
[Srivastava 2013] Srivastava, S.; Ratha, B.K. Unusual hepatic mitochondrial arginase in an Indian air-breathing teleost, Heteropneustes fossilis: purification and characterization (2013), Comp. Biochem. Physiol. B, 164, 133-141.
[Aoki 2017] Aoki, J.I.; Muxel, S.M.; Zampieri, R.A.; Acuna, S.M.; Fernandes, J.C.R.; Vanderlinde, R.H.; Sales, M.C.O.P.; Floeter-Winter, L.M. L-arginine availability and arginase activity Characterization of amino acid permease 3 in Leishmania amazonensis (2017), PLoS Negl. Trop. Dis., 11, e0006025 .
[Hai 2016] Hai, Y.; Christianson, D. Crystal structures of Leishmania mexicana arginase complexed with alpha,alpha-disubstituted boronic amino-acid inhibitors (2016), Acta Crystallogr. Sect. F, 72, 300-306 .
[Huang 2016] Huang, K.; Mu, W.; Zhang, T.; Jiang, B.; Miao, M. Cloning, expression, and characterization of a thermostable L-arginase from Geobacillus thermodenitrificans NG80-2 for L-ornithine production (2016), Biotechnol. Appl. Biochem., 63, 391-397 .
[Maharem 2018] Maharem, T.M.; Zahran, W.E.; Hassan, R.E.; Abdel Fattah, M.M. Unique properties of arginase purified from camel liver cytosol (2018), Int. J. Biol. Macromol., 108, 88-97 .
[Mishra 2016] Mishra, S.; Mishra, R. Biochemical and molecular characterization of mitochondrial membrane-bound arginase in Heteropneustes fossilis (2016), Mol. Biol. Rep., 43, 359-369 .